Organism: Sorghum bicolor (Sorghum) (Sorghum vulgare)

Sub-pathway: L-methionine from S-methyl-5-thio-alpha-D-ribose 1-phosphate
Step 2 of 6: Probable bifunctional methylthioribulose-1-phosphate dehydratase/enolase-phosphatase E1, gene SORBIDRAFT_0019s002010, UniProt C6JS30, EC 4.2.1.109, 3.1.3.77
  5-(methylsulfanyl)-D-ribulose 1-phosphate = 5-methylsulfanyl-2,3-dioxopentyl phosphate + H2O [RHEA:15549]
  5-methylsulfanyl-2,3-dioxopentyl phosphate + H2O = 1,2-dihydroxy-5-(methylsulfanyl)pent-1-en-3-one + phosphate [RHEA:21700]
  Cofactors: Zn(2+), Mg(2+)
  Evidence for the pathway: by sequence model
Step 3 of 6: Probable bifunctional methylthioribulose-1-phosphate dehydratase/enolase-phosphatase E1, gene SORBIDRAFT_0019s002010, UniProt C6JS30, EC 4.2.1.109, 3.1.3.77
  5-(methylsulfanyl)-D-ribulose 1-phosphate = 5-methylsulfanyl-2,3-dioxopentyl phosphate + H2O [RHEA:15549]
  5-methylsulfanyl-2,3-dioxopentyl phosphate + H2O = 1,2-dihydroxy-5-(methylsulfanyl)pent-1-en-3-one + phosphate [RHEA:21700]
  Cofactors: Zn(2+), Mg(2+)
  Evidence for the pathway: by sequence model
Step 4 of 6: Probable bifunctional methylthioribulose-1-phosphate dehydratase/enolase-phosphatase E1, gene SORBIDRAFT_0019s002010, UniProt C6JS30, EC 4.2.1.109, 3.1.3.77
  5-(methylsulfanyl)-D-ribulose 1-phosphate = 5-methylsulfanyl-2,3-dioxopentyl phosphate + H2O [RHEA:15549]
  5-methylsulfanyl-2,3-dioxopentyl phosphate + H2O = 1,2-dihydroxy-5-(methylsulfanyl)pent-1-en-3-one + phosphate [RHEA:21700]
  Cofactors: Zn(2+), Mg(2+)
  Evidence for the pathway: by sequence model
Step 5 of 6: Acireductone dioxygenase 1, gene Sb01g021500, UniProt C5X1F5, EC 1.13.11.54, 1.13.11.53
  1,2-dihydroxy-5-(methylsulfanyl)pent-1-en-3-one + O2 = 4-methylsulfanyl-2-oxobutanoate + formate + 2 H(+) [RHEA:24504]
  1,2-dihydroxy-5-(methylsulfanyl)pent-1-en-3-one + O2 = 3-(methylsulfanyl)propanoate + CO + formate + 2 H(+) [RHEA:14161]
  Cofactors: Fe(2+), Ni(2+)
  Location: Cytoplasm. Nucleus
  Evidence for the pathway: by sequence model

Pathway: L-methionine biosynthesis via salvage pathway (amino-acid biosynthesis) in Sorghum bicolor (Sorghum) (Sorghum vulgare).
